beta-D-glucosyl-(1<->1')-N-hexadecanoylsphing-4-enine (cpd41314) in ModelSEED biochemistry

formula C40H77NO8, charge 0; SMILES CCCCCCCCCCCCC/C=C/[C@@H](O)[C@H](CO[C@@H]1O[C@H](CO)[C@@H](O)[C@H](O)[C@H]1O)NC(=O)CCCCCCCCCCCCCCC; InChIKey VJLLLMIZEJJZTE-NNTBDIJYSA-N

Synonyms: GlcCer(d18:1/16:0); N-(hexadecanoyl)-1-beta-glucosyl-sphing-4-enine; N-[(2S,3R,4E)-1-(beta-D-glucopyranosyloxy)-3-hydroxyoctadec-4-en-2-yl]hexadecanamide; beta-D-glucosyl-N-hexadecanoylsphingosine; beta-D-glucosyl-N-palmitoylsphinganine

MetaCyc CPD-25367; ChEBI 84716

Consumed in:
- 25-substituted-cholesterol + beta-D-glucosyl-(1<->1')-N-hexadecanoylsphing-4-enine <=> sphing-4-enine-16-ceramide + 25-substituted-cholesteryl beta-D-glucoside (rxn54443)
- Cholesterol + beta-D-glucosyl-(1<->1')-N-hexadecanoylsphing-4-enine <=> Cholesteryl-beta-D-glucoside + sphing-4-enine-16-ceramide (rxn54445)
- H2O + beta-D-glucosyl-(1<->1')-N-hexadecanoylsphing-4-enine <=> beta-D-Glucose + sphing-4-enine-16-ceramide (rxn56767)
- H2O + beta-D-glucosyl-(1<->1')-N-hexadecanoylsphing-4-enine <=> D-Glucose + sphing-4-enine-16-ceramide (rxn60707)